Binding of SARS-CoV-2 to ACE2 leads to hyperinflammation (via cell death)
Adverse outcome pathway 468, AOP-Wiki. Short name: Cytopathic SARS-CoV-2 leads to hyperinflammation

Abstract:
In lungs, SARS-CoV-2 Spike (S) proteins bind to the Angiotensin 2 Converting Enzyme (ACE-2) receptor (KE1739, Binding to ACE2), expressed at high levels on airway epithelial cells, alveolar epithelial cells, vascular endothelial cells and macrophages. Upon binding, the S protein subunits undergo sequential cleavage mediated by proteases and conformational changes that results in virus and host cell membrane fusion and viral entry into the cells (KE1738, SARS-CoV-2 cellular entry). Following cellular entry, the SARS-CoV-2 virus has evolved a repertoire of proteins that block the interferon cascade so the host antiviral proteins are not expressed, and the virus is free to replicate. If the type I interferon antiviral response is antagonized (KE1901, Interferon-I antiviral response antagonized by SARS-CoV-2), the viral RNA can be translated, replicated, transcribed and the genomic RNA packaged before the new SARS-CoV-2 virions are assembled (KE1847, SARS-CoV-2 production). SARS-COV-2 is a cytopathic virus and causes massive cell death in lungs (KE1825, Increased cell death). Cell death triggers immune response. Activated local innate immune response includes secretion of soluble factors such as cytokines (IL-6, TNF), chemokines (CXCL8), growth factors, hormones and several types of metabolites (KE1496, Increased secretion of pro-inflammatory mediators). This KE is the most common/central node common of the network. The soluble factors recruit immune cells including macrophages, monocytes and lymphocytes to the sites of infection (KE1497, Recruitment of immune cells), which further amplify secretion of cytokines and chemokines, creating a pro-inflammatory environment. Prolonged and self-perpetuating inflammatory response referred to as hyperinflammation (KE1866, Hyperinflammation) exhibiting notably excessive serum levels of pro-inflammatory mediator C-reactive protein (CRP). A vicious cycle of hyperinflammatory response initiated by SARS-CoV-2 leads to tissue injury, pulmonary dysfunction and organ failure.

Events in order:
1. Molecular initiating event: Binding to ACE2 [molecular level]
2. Key event: SARS-CoV-2 cell entry [cellular level]
3. Key event: Interferon-I antiviral response, antagonized by SARS-CoV-2 [cellular level]
4. Key event: Increased SARS-CoV-2 production [cellular level]
5. Key event: Increase, Cell death [cellular level]
6. Key event: Increased, secretion of proinflammatory mediators [cellular level]
7. Key event: Increased, recruitment of inflammatory cells [tissue level]
8. Adverse outcome: Hyperinflammation [tissue level]

Causal links:
- Binding to ACE2 -> SARS-CoV-2 cell entry (adjacent, evidence high, quantitative understanding high)
- SARS-CoV-2 cell entry -> Interferon-I antiviral response, antagonized by SARS-CoV-2 (adjacent, evidence high, quantitative understanding moderate)
- Interferon-I antiviral response, antagonized by SARS-CoV-2 -> Increased SARS-CoV-2 production (adjacent, evidence high, quantitative understanding moderate)
- Increased SARS-CoV-2 production -> Increase, Cell death (adjacent, evidence high, quantitative understanding moderate)
- Increase, Cell death -> Increased, secretion of proinflammatory mediators (adjacent)
- Increased, secretion of proinflammatory mediators -> Increased, recruitment of inflammatory cells (adjacent, evidence high, quantitative understanding high)
- Increased, recruitment of inflammatory cells -> Hyperinflammation (adjacent)
- Increased, recruitment of inflammatory cells -> Increased, secretion of proinflammatory mediators (non-adjacent)

Background:
This AOP is developed within the CIAO project, "Modelling the Pathogenesis of COVID-19 Using the Adverse Outcome Pathway (AOP)". The overall goal is to organize and understand the vast amount of data that is constantly evolving as a result of the COVID-19 pandemic. This AOP-aligned systematic organisation of the knowledge allows to identify uncertainties and knowledge gaps. Many AOPs were developed in the CIAO project, each AOP focusing on a specific element of the SARS-COV-2 virus responses in humans.
This AOP focuses on the acute respiratory distress associated mortality following viral infection of pulmonary cells by SARS-CoV-2 leading to cell death and excessive inflammatory repsonse.

Evidence for chemical initiation (Binding to ACE2):
Receptor recognition is an essential determinant of molecular level in this AOP. ACE2 was reported as an entry receptor for SARS-CoV-2. The viral entry process is mediated by the envelope-embedded surface-located spike (S) glycoprotein. Jun Lan and Walls, A.C et al (Nature 581, 215–220; Cell 180, 281–292) demonstrated a critical initial step of infection at the molecular level from the interaction of ACE2 and S protein. ACE2 has shown that receptor binding affinity to S protein is nM range. To elucidate the interaction between the SARS-CoV-2 RBD and ACE2 at a higher resolution, they also determined the structure of the SARS-CoV-2 RBD–ACE2 complex using X-ray crystallography. The expression and distribution of the ACE2 in human body may indicate the potential infection of SARS-CoV-2. Through the developed single-cell RNA sequencing (scRNA-Seq) technique and single-cell transcriptomes based on the public database, researchers analyzed the ACE2 RNA expression profile at single-cell resolution. High ACE2 expression was identified in type II alveolar cells (Zou, X. et al. Front. Med.2020)
SARS-CoV-2 belongs to the Coronaviridae family, which includes evolutionary related enveloped (+) strand RNA viruses of vertebrates, such as seasonal common coronaviruses, SARS-CoV and CoV-NL63, SARS-CoV (Kim Young Jun et al)
Human viruses strains | Genus | Major cell receptor | First report | Animal reservoir | Intermediate host | Pathology | Diagnostic test | Evidence
HCoV-NL63 | Alphacoronavirus | ACE2 | 2004 | Bat | Unknown | Mild respiratory tract illness | RT-PCR, IF, ELISA, WB | Strong
SARS-CoV | Betacoronavirus | ACE2 | 2003 | Bat | Pangolin | Severe acute respiratory syndrome | RT-PCR, IF, ELISA, WB | Strong
SARS-CoV-2 | Betacoronavirus | ACE2 | 2020 | Bat | Pangolin | Severe acute respiratory syndrome | RT-PCR, IF, ELISA, WB | Strong

Known modulating factors:
Modulating Factor (MF) | Influence or Outcome | KER(s) involved
Sex | Higher risk for severe AO for males | 2056, 1703, 2354
Age | risk for more severe AO increases with age | 2056, 1703, 2354
Obesity | risk for more severe AO increases linearly with BMI increase, already starting at BMI >23 kg/m2 | 2056, 1703, 2354
Vit D deficiency | Low vitamin D status prior to infection increases risk of higher AO severity | 2056 , 1703, 2354
Chemicals (PFAS, PFOS, PFOA, PFNA, PFHxS, and GenX) | chemical exposure correlates with higher risk for AO severity | 2056, 1703, 2354